microRNA: hsa-miR-3622b-3p
Species: Mus musculus
Database: miRTarBase
Content: experimentally tested microRNA to target interactions; genes are those of the organism named

Weak evidence from HITS-CLIP聽, PMID 24038734 (4):
Socs6 Vsig2 Acbd7 Mill2
